Chak1 (transient receptor potential cation channel, subfamily M, member 7)
Mus musculus, Phospho.ELM

Substrates and sites (1):
- Trpm7 (transient receptor potential cation channel, subfamily M, member 7): S1511 ASTEDSPEVDSKAALLPDWLR; S1567 ERNNLMRLSQSIPFVPVPPRG; PMID 15781465
